Curated chemical-gene interactions, Comparative Toxicogenomics Database
Organism: Gallus gallus

The compound results in increased stability of mRNA:
- APOV1 (PMID 26452509)

Interactions in context:
- the compound inhibits the reaction [Estradiol results in increased expression of APOV1 mRNA] (PMID 26452509)
- the compound inhibits the reaction [Estradiol results in increased expression of APOV1 protein] (PMID 26452509)
- the compound inhibits the reaction [Estradiol results in increased expression of VTG2 mRNA] (PMID 26452509)
- the compound inhibits the reaction [Estradiol results in increased expression of VTG2 protein] (PMID 26452509)

Compound: Catechin (MeSH D002392)
